MNXR181588: alcohol dehydrogenase [NAD(P)+]

Reaction: H(+) (MNXM1) + levopimaradienal (MNXM734867) + NADPH (MNXM738702) = NADP(+) (MNXM5) + isopimara-7,15-dienol (MNXM738434)
Mass and charge balanced.
Compounds:
- H(+) (MNXM1; mnx:PROTON), H, charge 1, SMILES [H+]
- levopimaradienal (MNXM734867; metacycM:CPD-8707), C20H30O, charge 0, SMILES CC(C)C1=CC[C@H]2C(=C1)CCC1[C@]2(C)CCC[C@@]1(C)C=O
- NADPH (MNXM738702; chebi:57783), C21H26N7O17P3, charge -4, SMILES NC(=O)C1=CN([C@@H]2O[C@H](COP(=O)([O-])OP(=O)([O-])OC[C@H]3O[C@@H](N4C=NC5=C4N=CN=C5N)[C@H](OP(=O)([O-])[O-])[C@@H]3O)[C@@H](O)[C@H]2O)C=CC1
- NADP(+) (MNXM5; chebi:58349), C21H25N7O17P3, charge -3, SMILES NC(=O)C1=CC=C[N+]([C@@H]2O[C@H](COP(=O)([O-])OP(=O)([O-])OC[C@H]3O[C@@H](N4C=NC5=C4N=CN=C5N)[C@H](OP(=O)([O-])[O-])[C@@H]3O)[C@@H](O)[C@H]2O)=C1
- isopimara-7,15-dienol (MNXM738434; chebi:52484), C20H32O, charge 0, SMILES C=C[C@@]1(C)CC[C@H]2C(=CC[C@H]3[C@](C)(CO)CCC[C@]23C)C1
EC numbers: 1.1.1.71 (alcohol dehydrogenase [NAD(P)(+)])

The same reaction in each source database:
- ModelSEED rxn36262 (alcohol dehydrogenase [NAD(P)+]; ALCOHOL-DEHYDROGENASE-NADP+-RXN.c.metaexp.CPD-8707_CPD-8726_NADP_NADPH; alcohol dehydrogenase [NAD(P)]; alcohol:NAD(P)+ oxidoreductase; aldehyde reductase (NADPH/NADH); retinal reductase): NADP + Isopimaradienol = NADPH + H+ + levopimaradienal
